Ortholog: twenty-four
KEGG ortholog K23644
Symbol: TYF

Pathways:
- Circadian rhythm - fly (map04711)

Genes in model organisms:
- Drosophila melanogaster (fruit fly): tyf

References:
- Lim C et al. The novel gene twenty-four defines a critical translational step in the Drosophila clock. Nature 470:399-403 (2011) doi:10.1038/nature09728
